Tlr9: innate immunity interactions
Curated in InnateDB. Organism: Mus musculus.

- Tlr9 physically associates with Tlr9 to form a dimer (physical association). anti tag coimmunoprecipitation, macrophage, ascites, PMID 25187653
- Unc93b1 physically associates with Tlr9 (physical association). anti tag coimmunoprecipitation, macrophage, ascites, PMID 25187653